Slc25a15 (MGI:MGI:1342274)
GO-CAM causal activity model. Organism: Mus musculus.

Other statements:
- Slc25a15 (located in mitochondrial inner membrane) [PMID 12865426]
- Slc25a15 (located in mitochondrion) [PMID 18614015]